Lipoprotein biosynthesis (diacylglyceryl transfer) in Limosilactobacillus reuteri subsp. reuteri (strain JCM 1112) (Lactobacillus reuteri)

Class: Protein modification

Member: Phosphatidylglycerol--prolipoprotein diacylglyceryl transferase, gene lgt (LAR_0359), UniProt B2G5Z3, EC 2.5.1.145
  L-cysteinyl-[prolipoprotein] + a 1,2-diacyl-sn-glycero-3-phospho-(1'-sn-glycerol) = an S-1,2-diacyl-sn-glyceryl-L-cysteinyl-[prolipoprotein] + sn-glycerol 1-phosphate + H(+) [RHEA:56712]
  Location: Cell membrane; Multi-pass membrane protein
  Function: Catalyzes the transfer of the diacylglyceryl group from phosphatidylglycerol to the sulfhydryl group of the N-terminal cysteine of a prolipoprotein, the first step in the formation of mature lipoproteins.
  Evidence for the pathway: by sequence model
